# Tmem219
Organism: Mus musculus
Protein name: Insulin-like growth factor-binding protein 3 receptor

Ligands in cell-cell communication lists:
Igfbp3 (Insulin-like growth factor-binding protein 3): listed by CellChatDB v2, ConnectomeDB2025; IGFBP signalling; secreted signaling; inferred from the human pair; PMID 35115561, 20353938
Il13 (Interleukin-13): listed by LIANA mouse consensus